A mathematical model (Pseudomonas aeruginosa PAO1)


Species
- Ptet-LasR: symbol s1; initial 1e-05
- pLuxR: symbol s16; initial 1e-05
- A pLux: symbol s17; initial 0; GO:0000428
- LasR: symbol s19; initial 1e-06; UniProt P25084 lasR
- mRNA(LasR): symbol s2; initial 0; CHEBI:33699
- sa3_degraded: symbol s3; initial 0
- 3OC12HSL: symbol s4; initial 5e-06; CHEBI:56080
- LasR/AHL: symbol s42; initial 0; GO:0005667
- GFP: symbol s45; initial 0; UniProt P42212 GFP
- sa6_degraded: symbol s5; initial 0

Reactions
1. re1: Ptet-LasR => mRNA(LasR)
   modifiers: mRNA(LasR), Ptet-LasR
   rate = k1 * s1 - Y1 * s2
   with Y1 = 0.348 substance, k1 = 3.734 substance
   GO:0009299
2. re14: A pLux => GFP
   modifiers: GFP, A pLux
   rate = (K7 + K8 * s17^n1 / (K9^n1 + s17^n1)) * (k10 + K11 * s17^n2 / (K12^n2 + s17^n2) - s45)
   with n2 = 2 substance, n1 = 2 substance, K12 = 2.4e-07 substance, K11 = 1e-14 substance, k10 (K10) = 6.5e-16 substance, K9 = 9.742e-08 substance, K8 = 0.009567 substance, K7 = 0.004051 substance
   GO:0006412
3. re2: mRNA(LasR) => LasR
   modifier: mRNA(LasR)
   rate = k2 * s2
   with k2 = 35.7 substance
   GO:0006412
4. re3: LasR => sa3_degraded
   modifier: LasR
   rate = Y2 * s19
   with Y2 (degradation rate of LasR) = 0.0696 substance
   GO:0030163
5. re4: 3OC12HSL + LasR => LasR/AHL
   modifiers: LasR/AHL, 3OC12HSL, LasR
   rate = s19 * s4 * k3 - k4 * s42
   with k4 = 0 substance, k3 = 9.6e+06 substance
   GO:0008134
6. re5: pLuxR + LasR/AHL => A pLux
   modifiers: A pLux, LasR/AHL, pLuxR
   rate = s16 * s42 * k5 - k6 * s17
   with k6 = 10.2 substance, k5 = 1.96e+06 substance
   GO:0010843
7. re8: 3OC12HSL => sa6_degraded
   modifier: 3OC12HSL
   rate = Y3 * s4
   with Y3 = 0.0002832 substance

This is saeidi1 (SBML model, repository ICB-DCM/solverstudy).

Organism: Pseudomonas aeruginosa PAO1